glycolysis II (from fructose 6-phosphate) (part 1 of 2)

Organisms with evidence: Streptococcus mutans, Escherichia coli, Glycine max, Zea mays, Arabidopsis thaliana
Source: PlantCyc 17.0

Identifier: PWY-5484
Pathway class: Glycolysis
Part of: superpathway of anaerobic sucrose degradation
Expected taxonomic range: Eukaryota; Bacteria; Archaea

Summary:
General Background Glycolysis, which was first studied as a pathway for the utilization of glucose, is one of the components of central metabolism, the other two being the pentose phosphate pathway and the TCA cycle. As such, its functioning is essential under all conditions of growth because it produces six (β-D-glucose-6-phosphate, D-fructose-6-phosphate, dihydroxyacetone phosphate, 3-phospho-D-glycerate, phosphoenolpyruvate, and pyruvate) of the 13 precursor metabolites that are the starting materials for the biosynthesis of building blocks for macromolecules and other needed small molecules. Glycolysis can be found, if at least in part, in all organisms. Glycolysis has evolved to fulfill two essential functions: i) it oxidizes hexoses to generate ATP, reductants and pyruvate, and ii) being an amphibolic pathway (pathway that involves both catabolism and anabolism), it can reversibly produce hexoses from various low-molecular weight molecules. Because various degradation pathways feed into glycolysis at many different points, glycolysis or portions of it run in the forward or reverse direction, depending on the carbon source being utilized, in order to satisfy the cell's need for precursor metabolites and energy. This switching of direction is possible because all but two of the enzymatic reactions comprising glycolysis are reversible, and the conversions catalyzed by the two exceptions are rendered functionally reversible by other enzymes (fructose-1,6-bisphosphatase and phosphoenolpyruvate synthetase) that catalyze different irreversible reactions flowing in the opposite direction. About This Pathway The standard glycolysis pathway (glycolysis I) depicts the sugar input into the pathway as glucose. However, the glycolysis pathway is utilized for the degradation of many different types of sugars. This partial depiction of the glycolysis pathway is used with substrates other than glucose, such as D-allose, L-sorbose, D-mannitol, D-sorbitol, D-mannose and sucrose, which are processed into D-fructose-6-phosphate. D-fructose-6-phosphate enters glycolysis and is processed to the end product pyruvate, which is often fermented further into fermentation products such as ethanol, lactate and acetate.

Reaction steps (part 1 of 2):
1. β-D-fructofuranose 1,6-bisphosphate + H2O => β-D-fructofuranose 6-phosphate + phosphate (EC 3.1.3.11; F16BDEPHOS-RXN)
   enzyme: fructose-1,6-bisphosphatase [Arabidopsis thaliana], encoded by FINS1 (AT1G43670); evidence: PMID 21253566, 10998187, 18811733, 1849642. Note: FINS1 is a fructose-1,6-bisphosphatase based on enzymatic assays performed on Arabidopsis thaliana col protoplasts overexpressing FINS1. Mutation of two conserved serine residues (S126A, S127A) abolishes the enzyme's catalytic activity. Unlike its chloroplastic counterpart cpFBP, FINS1 likely plays a role in sucrose cytosolic metabolism in the light. Therefore, it is not surprising that fins1 mutants have reduced levels of sucrose and have elevated levels of starch during the day. This enzyme, in addition to catalyzing the formation of D-fructose-6-phosphate, appears to play a role in fructose-mediated signaling that is independent of its enzymatic activity. In addition, atcfbp-1 mutants have reduced photosynthetic rates. Although FINS1 is expected to be cytosolic, a GFP-tagged version localizes to the cytoplasm and the nucleus. It is unclear whether its signaling function depends on its nuclear localization. FBPase enzymes typically exist as homotetrameric complexes, but this has not yet been experiementally verified for FINS1. In addition, these enzymes are typically subject to allosteric inhibition by β-D-fructose 2,6-bisphosphate and AMP.
   enzyme: fructose 1,6-bisphosphatase [Arabidopsis thaliana], encoded by HCEF1 (AT3G54050); evidence: PMID 18811733, 1849642, 10581254. Note: Note: The information concerning this enzyme described below was determined using HCEF1 from Arabidopsis thaliana. However, there is no strong evidence that sequence of the HCEF1 protein from Arabidopsis thaliana is notably different from the protein sequence for Arabidopsis thaliana, therefore it seems likely the the proteins will behave in the same manner. HCEF1 is a chloroplastic fructose 1,6-bisphosphatase (FBPase)[PMID 15028209, 16207701, 15448173]. This enzyme likely plays a role in the Calvin-Benson-Bassham cycle in the stroma of the chloroplast [PMID 16207701, 15448173]. Although it is not predicted to have a direct role in cytosolic sucrose formation (which involves the cytosolic FBP), plants with reduced levels of HCEF1 have increased levels of sucrose. They also have net higher photosynthetic rates and higher cyclic electron flow [PMID 20081115, 15448173], in contrast to plants with reduced cytosolic FBP that exhibit a reduction in photosynthesis. FBPase enzymes typically exist as homotetrameric complexes, but this has not yet been experiementally verified for HCEF1. In addition, these enzymes are typically subject to allosteric inhibition by β-D-fructose 2,6-bisphosphate and AMP. Although the cytosolic and chloroplastic versions of this protein are structurally quite similar, the chloroplastic isoforms typically have an extra loop of 20–30 amino acids that contains three cysteines that are required for the disulfide bridge that allows for light-mediated redox-based regulation of this enzyme.
   follows step 2
2. ATP + β-D-fructofuranose 6-phosphate => H+ + ADP + β-D-fructofuranose 1,6-bisphosphate (EC 2.7.1.11; 6PFRUCTPHOS-RXN)
   enzyme: 6-phosphofructokinase [Arabidopsis thaliana], encoded by AT4G32840, AT5G56630, AT5G61580, AT4G26270, AT4G29220
   enzyme: 6-phosphofructokinase [Musa acuminata], gene not recorded; inhibited by 3-phospho-D-glyceroyl phosphate, 2-phosphoglycolate, phosphoenolpyruvate, ADP; evidence: PMID 12721855. Note: Two enzymes with ATP-dependent fructose 6-phosphate 1-phosphotransferase activity (PFK) resolved into distinct peaks by FPLC were isolated from clarified extracts of Musa acuminata fruits (which had been treated with ethene and allowed to ripen for five days at 25°C). The second peak named PFK II (this enzyme) was purified 344-fold to a final specific activity of 5.5 units.mg^-1. Both isoforms (PFK I and PFK II) were unstable and could not be purified beyond gel filtration FPLC. However, since the unpure preparations were devoid of contaminating activities (listed in ), the preparations were considered suitable for further kinetic characterization. No activity was detected when β-D-fructofuranose 6-phosphate was replaced by β-D-glucose 6-phosphate, β-D-glucopyranose 1-phosphate or β-D-fructofuranose 1-phosphate. Positive cooperativity was demonstrated for β-D-fructofuranose 6-phosphate, whereas ATP binding followed Michaelis-Menten kinetics. Alternative nucleoside triphosphates can be used in place of ATP (although it is the preferred form), but, when ADP, UDP or PPi were used, no activity was detected.
   enzyme: 6-phosphofructokinase [Ricinus communis], gene not recorded; inhibited by 2-phospho-D-glycerate, ATP, 3-phospho-D-glycerate, phosphoenolpyruvate, 2-phosphoglycolate; evidence: PMID 16667239. Note: An enzyme with ATP:fructose 6-phosphate 1-phosphotransferase (PFK) was isolated from the leaf chloroplasts of Ricinus communis. The enzyme was shown to be more stable than its cytosolic counterpart (see cytosolic 6-phosphofructokinase; this is in contrast to what had been observed for cucumber PFKs, where the cytosolic isoform was the more stable ). 99% of the contaminating hexose phosphate isomerase activity in the preparation was removed by AMP-agarose chromatography. The enzyme exhibits hyperbolic ATP saturation kinetics at both pH 8.0 and 7.0. At pH 8.0, the enzyme is inhibited by ATP at concentrations above 5 mM, whereas, at pH 7.2, it is strongly inhibited by ATP concentrations above 0.5 mM. High concentrations of β-D-fructofuranose 6-phosphate relieve the ATP inhibition. Inhibition studies suggest that this enzyme is inactive during starch buildup and is activated during starch degradation.
   enzyme: 6-phosphofructokinase [Ricinus communis], gene not recorded; activated by citrate (allosteric), β-D-fructofuranose 6-phosphate (allosteric); inhibited by phosphoenolpyruvate, sodium sulfate, ADP (uncompetitive), ADP (competitive), 2-phospho-D-glycerate, 3-phospho-D-glycerate, ATP; located in leucoplast; evidence: PMID 16667239, 6448583, 6448584. Note: An enzyme with ATP:fructose 6-phosphate 1-phosphotransferase (PFK) was isolated from crude endosperm extracts of Ricinus communis [PMID 6448583, 16667239]. The enzyme has a pH optimum from 7.6 to 8.0.
   enzyme: 6-phosphofructokinase [Musa acuminata], gene not recorded; activated by phosphate; inhibited by 3-phospho-D-glyceroyl phosphate, 2-phosphoglycolate, ADP, 2-phospho-D-glycerate, phosphoenolpyruvate; located in plastid; evidence: PMID 12721855. Note: Two enzymes with ATP-dependent fructose 6-phosphate 1-phosphotransferase activity (PFK) resolved into distinct peaks by FPLC were isolated from clarified extracts of Musa acuminata fruits (which had been treated with ethene and allowed to ripen for five days at 25°C). The first peak named PFK I (this enzyme) was purified 375-fold to a final specific activity of 6.0 units.mg^-1. Both isoforms (PFK I and PFK II) were unstable and could not be purified beyond gel filtration FPLC. However, since the unpure preparations were devoid of contaminating activities (listed in ), the preparations were considered suitable for further kinetic characterization. No activity was detected when β-D-fructofuranose 6-phosphate was replaced by β-D-glucose 6-phosphate, β-D-glucopyranose 1-phosphate or β-D-fructofuranose 1-phosphate. Positive cooperativity was demonstrated for β-D-fructofuranose 6-phosphate, whereas ATP binding followed Michaelis-Menten kinetics. Alternative nucleoside triphosphates can be used in place of ATP, but, when ADP, UDP or PPi were used, no activity was detected. This peak is thought to correspond to the plastidic form of the enzyme.
   enzyme: 6-phosphofructokinase [Ricinus communis], gene not recorded; inhibited by ATP; evidence: PMID 6448583, 6448584, 16667239. Note: A cytoplasmic enzyme with ATP:fructose 6-phosphate 1-phosphotransferase (PFK) was isolated from crude endosperm extracts of Ricinus communis [PMID 6448583, 16667239]. The enzyme has a broad pH optimum from 6.7 to 8.3.
   enzyme: 6-phosphofructokinase [Ricinus communis], gene not recorded; inhibited by ATP; evidence: PMID 16667239. Note: A cytoplasmic enzyme with ATP:fructose 6-phosphate 1-phosphotransferase (PFK) was isolated from the leaf of Ricinus communis. The enzyme was shown to be less stable than its chloroplastic counterpart (see chloroplastic 6-phosphofructokinase|; this is in contrast to what had been observed for cucumber PFKs, where the cytosolic isoform was the more stable ). The enzyme exhibits hyperbolic ATP saturation and hyperbolic β-D-fructofuranose 6-phosphate saturation kinetics at both pH 7.0 and pH 8.0, and its kinetics are similar at both pH values. The enzyme is extremely unstable and loses 70% of its activity when stored at 4°C for 20 h. The enzyme is most stable when in presence of 5 mM MgCl2 and 20% (v/v) ethylene glycol.
3. β-D-fructofuranose 1,6-bisphosphate <=> glycerone phosphate + D-glyceraldehyde 3-phosphate (EC 4.1.2.13; F16ALDOLASE-RXN)
   enzyme: fructose-1,6-bisphosphate aldolase [Zea mays], gene not recorded (protein chloroplastic fructose-bisphosphate aldolase); evidence: PMID 16664617. Note: A chloroplastic enzyme with fructose-1,6-bisphosphate aldolase activity was isolated from the leaves of well developed corn (Zea mays L. Inrafrueh) plants. This enzyme was separated from its cytosolic homolog isolated simultaneously (see cytosolic fructose-bisphosphate aldolase). In addition to fructose-1,6-bisphosphate, the enzyme was shown to catalyze the aldol cleavage of fructose-1-phosphate. The chrloroplastic enzyme represented 95.5% of the total leaf aldolase activity. Additionally, this chloroplast aldolase was shown to have a Km (F1,6P) value 5 times higher than that of the cytosol aldolase. However, the Km (F1P) values for either enzymes are relatively similar.
   enzyme: fructose-1,6-bisphosphate aldolase [Pisum sativum], gene not recorded (protein cytosolic fructose-bisphosphate aldolase); evidence: PMID 16664617. Note: A cytosolic enzyme with fructose-1,6-bisphosphate aldolase activity was isolated from the shoots of well developed pea (Pisum sativum) plants. This enzyme was separated from its plastidic homolog isolated simultaneously (see chloroplastic fructose-bisphosphate aldolase). In addition to β-D-fructofuranose 1,6-bisphosphate, the enzyme was shown to catalyze the aldol cleavage of β-D-fructofuranose 1-phosphate. The cytosolic enzyme represented 9% of the total leaf aldolase activity. Additionally, this cytosol aldolase was shown to have a Km (F1,6P) value 5 times smaller than that of the chloroplast aldolase. However, the Km (F1P) values for either enzymes are relatively similar.
   enzyme: fructose-1,6-biphosphate aldolase [Pisum sativum], gene not recorded. Note: Fructose-1,6-biphosphate aldolase isolated from Pisum sativum is a homotetrameric class I aldolase (activity independent upon divalent cations) which was shown to catalyze the reversible cleavage of fructose-1,6-biphosphate into glyceraldehyde-3-phosphate and dihydroxyacetone. Like many other aldolases this enzyme could convert both fructose-1,6-biphosphate and fructose-1-phosphate.
   enzyme: fructose-1,6-bisphosphate aldolase [Pisum sativum], gene not recorded (protein chloroplastic fructose-bisphosphate aldolase); evidence: PMID 16664617. Note: A chloroplastic enzyme with fructose-1,6-bisphosphate aldolase activity was isolated from the shoots of well developed pea (Pisum sativum) plants. This enzyme was separated from its cytosolic homolog isolated simultaneously (see cytosolic fructose-bisphosphate aldolase). In addition to β-D-fructofuranose 1,6-bisphosphate, the enzyme was shown to catalyze the aldol cleavage of β-D-fructofuranose 1-phosphate. The chrloroplastic enzyme represented 91% of the total leaf aldolase activity. Additionally, this chloroplast aldolase was shown to have a Km (F1,6P) value 5 times higher than that of the cytosol aldolase. However, the Km (F1P) values for either enzymes are relatively similar.
   enzyme: fructose-1,6-bisphosphate aldolase [Vigna radiata], gene not recorded; inhibited by ATP, D-ribose 5-phosphate (competitive), ADP (competitive), AMP (competitive); evidence: PMID 15896364. Note: A cytosolic class I (non-metal requiring) fructose-1,6-bisphosphate aldolase was isolated from 30 h-germinated Mung beans (Vigna radiata). The enzyme was purified 1078-fold to a final specific activity of 15.1 U.mg-1. The native enzyme appears to be a homotetramer of 160 kDa (assessed by gel filtration). In addition to β-D-fructofuranose 1,6-bisphosphate, it was shown that the enzyme could also catalyze the aldol cleavage of D-sedoheptulose 1,7-bisphosphate. The enzyme was, however, unable to catalyze the conversion of β-D-fructofuranose 1-phosphate and β-D-fructofuranose 6-phosphate.
   enzyme: fructose-1,6-bisphosphate aldolase [Spinacia oleracea], gene not recorded (protein cytosolic fructose-bisphosphate aldolase); evidence: PMID 16664617. Note: A cytosolic enzyme with fructose-1,6-bisphosphate aldolase activity was isolated from the leaves of well developed spinach (Spinacia oleracea L. Monopa) plants. This enzyme was separated from its plastidic homolog isolated simultaneously (see chloroplastic fructose-bisphosphate aldolase). In addition to β-D-fructofuranose 1,6-bisphosphate, the enzyme was shown to catalyze the aldol cleavage of β-D-fructofuranose 1-phosphate. The cytosolic enzyme represented 8% of the total leaf aldolase activity. Additionally, this cytosol aldolase was shown to have a Km (F1,6P) value 5 times smaller than that of the chloroplast aldolase. However, the Km (F1P) values for either enzymes are relatively similar.
   enzyme: fructose-1,6-bisphosphate aldolase [Spinacia oleracea], gene not recorded (protein chloroplastic fructose-bisphosphate aldolase); evidence: PMID 16664617. Note: A chloroplastic enzyme with fructose-1,6-bisphosphate aldolase activity was isolated from the leaves of well developed spinach (Spinacia oleracea L. Monopa) plants. This enzyme was separated from its cytosolic homolog isolated simultaneously (see cytosolic fructose-bisphosphate aldolase). In addition to β-D-fructofuranose 1,6-bisphosphate, the enzyme was shown to catalyze the aldol cleavage of β-D-fructofuranose 1-phosphate. The chrloroplastic enzyme represented 92% of the total leaf aldolase activity. Additionally, this chloroplast aldolase was shown to have a Km (F1,6P) value 5 times higher than that of the cytosol aldolase. However, the Km (F1P) values for either enzymes are relatively similar.
   enzyme: fructose-1,6-biphosphate aldolase [Ricinus communis], gene not recorded; activated by D-ribose 5-phosphate; inhibited by D-gluconate 6-phosphate, dehydroascorbate, phosphoenolpyruvate; evidence: PMID 9675026. Note: Fructose-1,6-biphosphate aldolase isolated from the endosperm of Ricinus communis seeds is a homotetrameric class I aldolase (activity independent upon divalent cations) which was shown to catalyze the reversible cleavage of fructose-1,6-biphosphate into glyceraldehyde-3-phosphate and dihydroxyacetone. The purified protein was shown to be relatively heat stable losing 0 and 22% of its original activity when incubated for 5 min at 50 and 60?C, respectively.
   enzyme: fructose-1,6-bisphosphate aldolase [Triticum aestivum], gene not recorded (protein chloroplastic fructose-bisphosphate aldolase); evidence: PMID 16664617. Note: A chloroplastic enzyme with fructose-1,6-bisphosphate aldolase activity was isolated from the leaves of well developed wheat (Triticum aestivum L. Kolibri) plants. This enzyme was separated from its cytosolic homolog isolated simultaneously (see cytosolic fructose-bisphosphate aldolase). In addition to β-D-fructofuranose 1,6-bisphosphate, the enzyme was shown to catalyze the aldol cleavage of β-D-fructofuranose 1-phosphate. The chrloroplastic enzyme represented 86% of the total leaf aldolase activity. Additionally, this chloroplast aldolase was shown to have a Km (F1,6P) value 5 times higher than that of the cytosol aldolase. However, the Km (F1P) values for either enzymes are relatively similar.
   enzyme: fructose-1,6-phosphate aldolase [Zea mays], gene not recorded; evidence: PMID 2751305. Note: Fructose-1,6-biphosphate aldolase isolated from Zea mays subjected to anaerobiosis is a homotetrameric class I aldolase (activity independent upon divalent cations) which was shown to catalyze the reversible cleavage of fructose-1,6-biphosphate into glyceraldehyde-3-phosphate and dihydroxyacetone. Interestingly, this aldolase shows a high activity towards fructose-1,6-biphosphate and fructose-1-phosphate, suggesting that, at least under anaerobic conditions, fructose-1-phosphate may play an important role in glycolysis in C4 plants.
   enzyme: fructose-1,6-bisphosphate aldolase [Zea mays], gene not recorded (protein cytosolic fructose-bisphosphate aldolase); evidence: PMID 16664617. Note: A cytosolic enzyme with fructose-1,6-bisphosphate aldolase activity was isolated from the leaves of well developed corn (Zea mays L. Inrafrueh) plants. This enzyme was separated from its plastidic homolog isolated simultaneously (see chloroplastic fructose-bisphosphate aldolase). In addition to fructose-1,6-bisphosphate, the enzyme was shown to catalyze the aldol cleavage of fructose-1-phosphate. The cytosolic enzyme represented 4.5% of the total leaf aldolase activity. Additionally, this cytosol aldolase was shown to have a Km (F1,6P) value 5 times smaller than that of the chloroplast aldolase. However, the Km (F1P) values for either enzymes are relatively similar.
   enzyme: fructose-1,6-bisphosphate aldolase [Triticum aestivum], gene not recorded (protein cytosolic fructose-bisphosphate aldolase); evidence: PMID 16664617. Note: A cytosolic enzyme with fructose-1,6-bisphosphate aldolase activity was isolated from the leaves of well developed wheat (Triticum aestivum L. Kolibri) plants. This enzyme was separated from its plastidic homolog isolated simultaneously (see chloroplastic fructose-bisphosphate aldolase). In addition to β-D-fructofuranose 1,6-bisphosphate, the enzyme was shown to catalyze the aldol cleavage of β-D-fructofuranose 1-phosphate. The cytosolic enzyme represented 14% of the total leaf aldolase activity. Additionally, this cytosol aldolase was shown to have a Km (F1,6P) value 5 times smaller than that of the chloroplast aldolase. However, the Km (F1P) values for either enzymes are relatively similar.
4. glycerone phosphate <=> D-glyceraldehyde 3-phosphate (EC 5.3.1.1; TRIOSEPISOMERIZATION-RXN)
   enzyme: triose-phosphate isomerase [Arabidopsis thaliana], encoded by AT3G55440; evidence: PMID 12881492. Note: A triose-phosphate isomerase (TGI)-encoding gene of Arabidopsis thaliana was cloned through PCR amplification and expressed in E. coli from which recombinant enzymes were extracted. The enzyme proved to be very labile in the absence of bovine serum albumine (BSA) which, being rich in cysteine residues, serves as an antioxidant stabilizing agent. Under these conditions, the enzyme was shown to have triose-phosphate isomerase activity. The activity of the enzyme is reduced to less than 20% in the presence of 2.5 mM glutathione disulfide. This inactivation is reversible by addition of glutathione. In the absence of BSA or L-dithiothreitol, the recombinant enzyme was rapidly and irreversibly inactivated, suggesting that it is subject to spontaneous oxidation. This phenomenon is promoted by the addition of glutathione.
   enzyme: triosephosphate isomerase [Secale cereale], gene not recorded; inhibited by p-hydroxymercuribenzoate, copper sulfate, 2-phospho-D-glycerate (competitive), arsenate (competitive), iodoacetate. Note: A chloroplastic triose-phosphate isomerase (cpTGI) was isolated from the green leaves of six-day-old winter rye (Secale cereale L. cv.Petkus) plants. The protein was purified 256-fold to homogeneity and its kinetic properties assessed.
   enzyme: triosephosphate isomerase [Secale cereale], gene not recorded; inhibited by 2-phosphoglycolate (competitive), copper sulfate, p-hydroxymercuribenzoate, iodoacetate, arsenate (competitive). Note: A cytosolic triose-phosphate isomerase (cTGI) was isolated from the leaves of winter rye (Secale cereale L. cv.Petkus) plants. The protein was purified 369-fold to homogeneity and its kinetic properties assessed.
   enzyme: triose phosphate isomerase [Pisum sativum], gene not recorded; inhibited by ATP, succinate, β-D-fructofuranose 6-phosphate, β-D-fructofuranose 1,6-bisphosphate, 2-phosphoglycolate, β-D-glucose 6-phosphate, chloroacetol-phosphate (irreversible), α-D-glucopyranose 1-phosphate, 2-phospho-D-glycerate (competitive), citrate, 2,3-diphospho-D-glycerate (competitive), phosphoenolpyruvate (competitive), 3-phospho-D-glycerate (competitive). Note: Triose phosphate isomerases catalyze the reversible isomerization of D-glyceraldehyde-3-phosphate and dihydroxyacetone-phosphate. The isozyme isolated from Pisum sativum seeds shows a broad pH optimum from 6.8 to 8.8. The enzyme has been shown to have many inhibitors of which phosphoenolpyruvate (PEP), 2-P-glycerate, 3-P-glycerate and 2-P-glycolate were the strongest, with respective Ki values of 0.1 μM, 6 μM, 50 μM, and 0.6 μM. PEP and 2-P-glycolate were shown to protect the enzyme from inactivation by either heat or chloroacetol-P.
   enzyme: triose-phosphate isomerase [Arabidopsis thaliana], encoded by AT2G21170; located in chloroplast; evidence: PMID 20097871. Note: This enzyme appears to be important for allowing seedlings to make use of seed energy stores before they can become autotrophic. pdTPI had an activity of 32.2 nmol min^-1 mg^-1 when assayed in vitro. A ptPDI mutant with reduced transcript levels (SALK_152526) is severely stunted in growth. The seeds germinate at a rate comparable to wild type seeds but they begin to show aberrant phenotypes 3 to 4 days post-germination. Their cotyledons are paler and their primary roots are shorter than in wild type seedlings. The mutants have fewer chloroplasts per cell and the chloroplast differentiation seems to be delayed. They have fewer starch granules in their stroma. These mutants grow like wild type seedlings under dark-grown conditions. Light-grown pdtpi mutant tissue has roughly 40% less triose phosphate isomerase activity than comparable wild-type tissue. pdtpi seedlings also have elevated levels of glycerol, glycerol-3-phosphate, and dihydroxyacetone phosphate (DHAP) and reduced levels of glyceraldehyde-3-phosphate. The level of methylglyoxal (MG) is doubled in mutant seedlings. Total lipid content is slightly reduced, but there are notable differences between various lipid components (e.g. MGDG vs. DGDG). Overall the changes in composition indicate an enhancement of the eukaryotic galactolipid biosynthesis pathway and a decrease in the prokaryotic pathway variant. DHAP and MG accumulation in the mutant may be responsible for many of the aberrant phenotypes.
